Pathway figure: Role of laminin in oral cavity squamous cell carcinomas (OCSCC) progression
Paper: Potential Therapeutic Significance of Laminin in Head and Neck Squamous Carcinomas. Nathalia Meireles Da Costa, et al. Cancers (Basel). 2021 Apr;13(8):1890. PMC8071176, F1

Caption: Role of laminin in oral cavity squamous cell carcinomas (OCSCC) progression. The figure illustrates the main mechanisms through which laminin is involved in OCSCC malignant phenotype acquisition. Up-regulation of the transcription factor Snail activates epithelial–mesenchymal transition (EMT), and consequently e-cadherin down-regulation, which enhances laminin 332 (LN-332) γ2 chain expression. Additionally, overexpression of claudin-1 leads to an increase in the expression of matrix metalloproteinase 2 (MMP-2) and membrane type 1 (MT1)—MMP, as well as to the cleavage rate of LN-332 (γ2) by these proteases, culminating in the migration and invasion of OCSCC. Also, EGFR gene amplification is associated with overexpression of γ2 chain (LAM γ2) that, in turn, hyperactivates EGFR/MAPK signaling pathway and, in a feedback circuit, increases LAM γ2expression. Moreover, the secreted LN-332 (γ2) is cleaved by MMP2 and MT1-MMP, generating the DIII fragment that can bind to EGFR, ending up in the activation of EGFR/MAPK pathway. Finally, the activation of EGFR/MAPK signaling pathway enhances proliferation and invasion rates of OCSCC cells. Dotted arrows: molecules secreted by OCSCC cells; solid arrows: activation of cellular events or intracellular signaling pathways; red solid arrow: overexpressed molecules; red boxes: activated signaling pathways; blue boxes: cleavage by MT1-MMP. BM = basement membrane.
